Reaction: Sphinganine 1-phosphate <-> Ethanolamine phosphate + 16-Hexadecanal (SABIO-RK)
Pathways: Metabolic pathways; Sphingolipid metabolism
KEGG Reaction: R02464